Heterotrimeric GTP-binding protein coupled receptor signaling pathway (through_G_alpha_s,_cholera_toxin,_adenylate_cyclase_and_cAMP) ( GPCR signaling (cholera toxin) ) (part 5 of 13)
Source: INOH, through Pathway Commons. Organism: Homo sapiens.
These relations were computed from reaction records, so a cited paper may support only one of the underlying steps. Where INOH names a whole class, such as kinases, every member is listed, tested or not.

Relations between its molecules:
Found in complexes with one another: DRD3, GDF9 [PMID 14734786].
Found in complexes with one another: DRD3, GDNF [PMID 14734786].
Found in complexes with one another: DRD3, GH1 [PMID 14734786].
Found in complexes with one another: DRD3, GHRH [PMID 14734786].
Found in complexes with one another: DRD3, GIP [PMID 14734786].
Found in complexes with one another: DRD3, GNRH1 [PMID 14734786].
Found in complexes with one another: DRD3, GRP [PMID 14734786].
Found in complexes with one another: DRD3, HBEGF [PMID 14734786].
Found in complexes with one another: DRD3, HGF [PMID 14734786].
Found in complexes with one another: DRD3, IFNA1 [PMID 14734786].
Found in complexes with one another: DRD3, IFNA10 [PMID 14734786].
Found in complexes with one another: DRD3, IFNA13 [PMID 14734786].
Found in complexes with one another: DRD3, IFNA14 [PMID 14734786].
Found in complexes with one another: DRD3, IFNA16 [PMID 14734786].
Found in complexes with one another: DRD3, IFNA17 [PMID 14734786].
Found in complexes with one another: DRD3, IFNA2 [PMID 14734786].
Found in complexes with one another: DRD3, IFNA21 [PMID 14734786].
Found in complexes with one another: DRD3, IFNA4 [PMID 14734786].
Found in complexes with one another: DRD3, IFNA5 [PMID 14734786].
Found in complexes with one another: DRD3, IFNA6 [PMID 14734786].
Found in complexes with one another: DRD3, IFNA7 [PMID 14734786].
Found in complexes with one another: DRD3, IFNA8 [PMID 14734786].
Found in complexes with one another: DRD3, IFNB1 [PMID 14734786].
Found in complexes with one another: DRD3, IFNG [PMID 14734786].
Found in complexes with one another: DRD3, IFNW1 [PMID 14734786].
Found in complexes with one another: DRD3, IGF1 [PMID 14734786].
Found in complexes with one another: DRD3, IGF2 [PMID 14734786].
Found in complexes with one another: DRD3, IHH [PMID 14734786].
Found in complexes with one another: DRD3, IL10 [PMID 14734786].
Found in complexes with one another: DRD3, IL11 [PMID 14734786].
Found in complexes with one another: DRD3, IL12A [PMID 14734786].
Found in complexes with one another: DRD3, IL12B [PMID 14734786].
Found in complexes with one another: DRD3, IL13 [PMID 14734786].
Found in complexes with one another: DRD3, IL15 [PMID 14734786].
Found in complexes with one another: DRD3, IL16 [PMID 14734786].
Found in complexes with one another: DRD3, IL17A [PMID 14734786].
Found in complexes with one another: DRD3, IL18 [PMID 14734786].
Found in complexes with one another: DRD3, IL1A [PMID 14734786].
Found in complexes with one another: DRD3, IL1B [PMID 14734786].
Found in complexes with one another: DRD3, IL3 [PMID 14734786].
Found in complexes with one another: DRD3, IL4 [PMID 14734786].
Found in complexes with one another: DRD3, IL5 [PMID 14734786].
Found in complexes with one another: DRD3, IL6 [PMID 14734786].
Found in complexes with one another: DRD3, IL7 [PMID 14734786].
Found in complexes with one another: DRD3, IL9 [PMID 14734786].
Found in complexes with one another: DRD3, INHA [PMID 14734786].
Found in complexes with one another: DRD3, INHBA [PMID 14734786].
Found in complexes with one another: DRD3, INHBB [PMID 14734786].
Found in complexes with one another: DRD3, INHBC [PMID 14734786].
Found in complexes with one another: DRD3, INHBE [PMID 14734786].
Found in complexes with one another: DRD3, INS [PMID 14734786].
Found in complexes with one another: DRD3, JAG1 [PMID 14734786].
Found in complexes with one another: DRD3, JAG2 [PMID 14734786].
Found in complexes with one another: DRD3, KITLG [PMID 14734786].
Found in complexes with one another: DRD3, KNG1 [PMID 14734786].
Found in complexes with one another: DRD3, LEP [PMID 14734786].
Found in complexes with one another: DRD3, LHB [PMID 14734786].
Found in complexes with one another: DRD3, LIF [PMID 14734786].
Found in complexes with one another: DRD3, LTA [PMID 14734786].
Found in complexes with one another: DRD3, MLN [PMID 14734786].
Found in complexes with one another: DRD3, MSTN [PMID 14734786].
Found in complexes with one another: DRD3, NDP [PMID 14734786].
Found in complexes with one another: DRD3, NGF [PMID 14734786].
Found in complexes with one another: DRD3, NODAL [PMID 14734786].
Found in complexes with one another: DRD3, NPPA [PMID 14734786].
Found in complexes with one another: DRD3, NPY [PMID 14734786].
Found in complexes with one another: DRD3, NRG1 [PMID 14734786].
Found in complexes with one another: DRD3, NRG2 [PMID 14734786].
Found in complexes with one another: DRD3, NRG3 [PMID 14734786].
Found in complexes with one another: DRD3, NRG4 [PMID 14734786].
Found in complexes with one another: DRD3, NTF3 [PMID 14734786].
Found in complexes with one another: DRD3, NTF4 [PMID 14734786].
Found in complexes with one another: DRD3, OXT [PMID 14734786].
Found in complexes with one another: DRD3, PDGFA [PMID 14734786].
Found in complexes with one another: DRD3, PDGFB [PMID 14734786].
Found in complexes with one another: DRD3, POMC [PMID 14734786].
Found in complexes with one another: DRD3, PPY [PMID 14734786].
Found in complexes with one another: DRD3, PRL [PMID 14734786].
Found in complexes with one another: DRD3, PRLH [PMID 14734786].
Found in complexes with one another: DRD3, PYY [PMID 14734786].
Found in complexes with one another: DRD3, SCT [PMID 14734786].
Found in complexes with one another: DRD3, SHH [PMID 14734786].
Found in complexes with one another: DRD3, SST [PMID 14734786].
Found in complexes with one another: DRD3, TAC1 [PMID 14734786].
Found in complexes with one another: DRD3, TAC3 [PMID 14734786].
Found in complexes with one another: DRD3, TGFA [PMID 14734786].
Found in complexes with one another: DRD3, TGFB1 [PMID 14734786].
Found in complexes with one another: DRD3, TGFB2 [PMID 14734786].
Found in complexes with one another: DRD3, TGFB3 [PMID 14734786].
Found in complexes with one another: DRD3, THPO [PMID 14734786].
Found in complexes with one another: DRD3, TNF [PMID 14734786].
Found in complexes with one another: DRD3, TNFSF10 [PMID 14734786].
Found in complexes with one another: DRD3, TRH [PMID 14734786].
Found in complexes with one another: DRD3, TSHB [PMID 14734786].
Found in complexes with one another: DRD3, TXLNA [PMID 14734786].
Found in complexes with one another: DRD3, VEGFA [PMID 14734786].
Found in complexes with one another: DRD3, VEGFB [PMID 14734786].
Found in complexes with one another: DRD3, VEGFC [PMID 14734786].
Found in complexes with one another: DRD3, VEGFD [PMID 14734786].
Found in complexes with one another: DRD3, VIP [PMID 14734786].
Found in complexes with one another: DRD3, WNT1 [PMID 14734786].
Found in complexes with one another: DRD3, WNT10A [PMID 14734786].
Found in complexes with one another: DRD3, WNT10B [PMID 14734786].
Found in complexes with one another: DRD3, WNT11 [PMID 14734786].
Found in complexes with one another: DRD3, WNT16 [PMID 14734786].
Found in complexes with one another: DRD3, WNT2 [PMID 14734786].
Found in complexes with one another: DRD3, WNT2B [PMID 14734786].
Found in complexes with one another: DRD3, WNT3 [PMID 14734786].
Found in complexes with one another: DRD3, WNT3A [PMID 14734786].
Found in complexes with one another: DRD3, WNT4 [PMID 14734786].
Found in complexes with one another: DRD3, WNT5A [PMID 14734786].
Found in complexes with one another: DRD3, WNT5B [PMID 14734786].
Found in complexes with one another: DRD3, WNT6 [PMID 14734786].
Found in complexes with one another: DRD3, WNT7A [PMID 14734786].
Found in complexes with one another: DRD3, WNT7B [PMID 14734786].
Found in complexes with one another: DRD3, WNT8A [PMID 14734786].
Found in complexes with one another: DRD3, WNT8B [PMID 14734786].
Found in complexes with one another: DRD3, WNT9A [PMID 14734786].
Found in complexes with one another: DRD3, WNT9B [PMID 14734786].
Found in complexes with one another: DRD4, GNAS, GNB3, GNGT2 [PMID 14734786].
Found in complexes with one another: DRD4, GNB5 [PMID 14734786].
Found in complexes with one another: AGT, DRD4 [PMID 14734786].
Found in complexes with one another: AREG, DRD4 [PMID 14734786].
Found in complexes with one another: AVP, DRD4 [PMID 14734786].
Found in complexes with one another: BDNF, DRD4 [PMID 14734786].
Found in complexes with one another: BMP10, DRD4 [PMID 14734786].
Found in complexes with one another: BMP15, DRD4 [PMID 14734786].
Found in complexes with one another: BMP2, DRD4 [PMID 14734786].
Found in complexes with one another: BMP3, DRD4 [PMID 14734786].
Found in complexes with one another: BMP4, DRD4 [PMID 14734786].
Found in complexes with one another: BMP5, DRD4 [PMID 14734786].
Found in complexes with one another: BMP6, DRD4 [PMID 14734786].
Found in complexes with one another: BMP7, DRD4 [PMID 14734786].
Found in complexes with one another: BMP8B, DRD4 [PMID 14734786].
Found in complexes with one another: BTC, DRD4 [PMID 14734786].
Found in complexes with one another: CALCA, DRD4 [PMID 14734786].
Found in complexes with one another: CALCB, DRD4 [PMID 14734786].
Found in complexes with one another: CCK, DRD4 [PMID 14734786].
Found in complexes with one another: CD40LG, DRD4 [PMID 14734786].
Found in complexes with one another: CD80, DRD4 [PMID 14734786].
Found in complexes with one another: CD86, DRD4 [PMID 14734786].
Found in complexes with one another: CGA, DRD4 [PMID 14734786].
Found in complexes with one another: CRH, DRD4 [PMID 14734786].
Found in complexes with one another: CSF2, DRD4 [PMID 14734786].
Found in complexes with one another: CSF3, DRD4 [PMID 14734786].
Found in complexes with one another: CXCL8, DRD4 [PMID 14734786].
Found in complexes with one another: DBI, DRD4 [PMID 14734786].
Found in complexes with one another: DHH, DRD4 [PMID 14734786].
Found in complexes with one another: DLL1, DRD4 [PMID 14734786].
Found in complexes with one another: DLL3, DRD4 [PMID 14734786].
Found in complexes with one another: DLL4, DRD4 [PMID 14734786].
Found in complexes with one another: DRD4, EDN1 [PMID 14734786].
Found in complexes with one another: DRD4, EDN2 [PMID 14734786].
Found in complexes with one another: DRD4, EDN3 [PMID 14734786].
Found in complexes with one another: DRD4, EGF [PMID 14734786].
Found in complexes with one another: DRD4, EPO [PMID 14734786].
Found in complexes with one another: DRD4, EREG [PMID 14734786].
Found in complexes with one another: DRD4, FASLG [PMID 14734786].
Found in complexes with one another: DRD4, FGF1 [PMID 14734786].
Found in complexes with one another: DRD4, FGF10 [PMID 14734786].
Found in complexes with one another: DRD4, FGF11 [PMID 14734786].
Found in complexes with one another: DRD4, FGF13 [PMID 14734786].
Found in complexes with one another: DRD4, FGF14 [PMID 14734786].
Found in complexes with one another: DRD4, FGF16 [PMID 14734786].
Found in complexes with one another: DRD4, FGF17 [PMID 14734786].
Found in complexes with one another: DRD4, FGF18 [PMID 14734786].
Found in complexes with one another: DRD4, FGF19 [PMID 14734786].
Found in complexes with one another: DRD4, FGF2 [PMID 14734786].
Found in complexes with one another: DRD4, FGF20 [PMID 14734786].
Found in complexes with one another: DRD4, FGF21 [PMID 14734786].
Found in complexes with one another: DRD4, FGF22 [PMID 14734786].
Found in complexes with one another: DRD4, FGF23 [PMID 14734786].
Found in complexes with one another: DRD4, FGF3 [PMID 14734786].
Found in complexes with one another: DRD4, FGF4 [PMID 14734786].
Found in complexes with one another: DRD4, FGF5 [PMID 14734786].
Found in complexes with one another: DRD4, FGF6 [PMID 14734786].
Found in complexes with one another: DRD4, FGF7 [PMID 14734786].
Found in complexes with one another: DRD4, FGF8 [PMID 14734786].
Found in complexes with one another: DRD4, FGF9 [PMID 14734786].
Found in complexes with one another: DRD4, FSHB [PMID 14734786].
Found in complexes with one another: DRD4, GAL [PMID 14734786].
Found in complexes with one another: DRD4, GAST [PMID 14734786].
Found in complexes with one another: DRD4, GCG [PMID 14734786].
Found in complexes with one another: DRD4, GDF10 [PMID 14734786].
Found in complexes with one another: DRD4, GDF11 [PMID 14734786].
Found in complexes with one another: DRD4, GDF2 [PMID 14734786].
Found in complexes with one another: DRD4, GDF3 [PMID 14734786].
Found in complexes with one another: DRD4, GDF5 [PMID 14734786].
Found in complexes with one another: DRD4, GDF6 [PMID 14734786].
Found in complexes with one another: DRD4, GDF7 [PMID 14734786].
Found in complexes with one another: DRD4, GDF9 [PMID 14734786].
Found in complexes with one another: DRD4, GDNF [PMID 14734786].
Found in complexes with one another: DRD4, GH1 [PMID 14734786].
Found in complexes with one another: DRD4, GHRH [PMID 14734786].
Found in complexes with one another: DRD4, GIP [PMID 14734786].
Found in complexes with one another: DRD4, GNRH1 [PMID 14734786].
Found in complexes with one another: DRD4, GRP [PMID 14734786].
Found in complexes with one another: DRD4, HBEGF [PMID 14734786].
Found in complexes with one another: DRD4, HGF [PMID 14734786].
Found in complexes with one another: DRD4, IFNA1 [PMID 14734786].
Found in complexes with one another: DRD4, IFNA10 [PMID 14734786].
Found in complexes with one another: DRD4, IFNA13 [PMID 14734786].
Found in complexes with one another: DRD4, IFNA14 [PMID 14734786].
Found in complexes with one another: DRD4, IFNA16 [PMID 14734786].
Found in complexes with one another: DRD4, IFNA17 [PMID 14734786].
Found in complexes with one another: DRD4, IFNA2 [PMID 14734786].
Found in complexes with one another: DRD4, IFNA21 [PMID 14734786].
Found in complexes with one another: DRD4, IFNA4 [PMID 14734786].
Found in complexes with one another: DRD4, IFNA5 [PMID 14734786].
Found in complexes with one another: DRD4, IFNA6 [PMID 14734786].
Found in complexes with one another: DRD4, IFNA7 [PMID 14734786].
Found in complexes with one another: DRD4, IFNA8 [PMID 14734786].
Found in complexes with one another: DRD4, IFNB1 [PMID 14734786].
Found in complexes with one another: DRD4, IFNG [PMID 14734786].
Found in complexes with one another: DRD4, IFNW1 [PMID 14734786].
Found in complexes with one another: DRD4, IGF1 [PMID 14734786].
Found in complexes with one another: DRD4, IGF2 [PMID 14734786].
Found in complexes with one another: DRD4, IHH [PMID 14734786].
Found in complexes with one another: DRD4, IL10 [PMID 14734786].
Found in complexes with one another: DRD4, IL11 [PMID 14734786].
Found in complexes with one another: DRD4, IL12A [PMID 14734786].
Found in complexes with one another: DRD4, IL12B [PMID 14734786].
Found in complexes with one another: DRD4, IL13 [PMID 14734786].
Found in complexes with one another: DRD4, IL15 [PMID 14734786].
Found in complexes with one another: DRD4, IL16 [PMID 14734786].
Found in complexes with one another: DRD4, IL17A [PMID 14734786].
Found in complexes with one another: DRD4, IL18 [PMID 14734786].
Found in complexes with one another: DRD4, IL1A [PMID 14734786].
Found in complexes with one another: DRD4, IL1B [PMID 14734786].
Found in complexes with one another: DRD4, IL3 [PMID 14734786].
Found in complexes with one another: DRD4, IL4 [PMID 14734786].
Found in complexes with one another: DRD4, IL5 [PMID 14734786].
Found in complexes with one another: DRD4, IL6 [PMID 14734786].
Found in complexes with one another: DRD4, IL7 [PMID 14734786].
Found in complexes with one another: DRD4, IL9 [PMID 14734786].
Found in complexes with one another: DRD4, INHA [PMID 14734786].
Found in complexes with one another: DRD4, INHBA [PMID 14734786].
Found in complexes with one another: DRD4, INHBB [PMID 14734786].
Found in complexes with one another: DRD4, INHBC [PMID 14734786].
Found in complexes with one another: DRD4, INHBE [PMID 14734786].
Found in complexes with one another: DRD4, INS [PMID 14734786].
Found in complexes with one another: DRD4, JAG1 [PMID 14734786].
Found in complexes with one another: DRD4, JAG2 [PMID 14734786].
Found in complexes with one another: DRD4, KITLG [PMID 14734786].
Found in complexes with one another: DRD4, KNG1 [PMID 14734786].
Found in complexes with one another: DRD4, LEP [PMID 14734786].
Found in complexes with one another: DRD4, LHB [PMID 14734786].
Found in complexes with one another: DRD4, LIF [PMID 14734786].
Found in complexes with one another: DRD4, LTA [PMID 14734786].
Found in complexes with one another: DRD4, MLN [PMID 14734786].
Found in complexes with one another: DRD4, MSTN [PMID 14734786].
Found in complexes with one another: DRD4, NDP [PMID 14734786].
Found in complexes with one another: DRD4, NGF [PMID 14734786].
Found in complexes with one another: DRD4, NODAL [PMID 14734786].
Found in complexes with one another: DRD4, NPPA [PMID 14734786].
Found in complexes with one another: DRD4, NPY [PMID 14734786].
Found in complexes with one another: DRD4, NRG1 [PMID 14734786].
Found in complexes with one another: DRD4, NRG2 [PMID 14734786].
Found in complexes with one another: DRD4, NRG3 [PMID 14734786].
Found in complexes with one another: DRD4, NRG4 [PMID 14734786].
Found in complexes with one another: DRD4, NTF3 [PMID 14734786].
Found in complexes with one another: DRD4, NTF4 [PMID 14734786].
Found in complexes with one another: DRD4, OXT [PMID 14734786].
Found in complexes with one another: DRD4, PDGFA [PMID 14734786].
Found in complexes with one another: DRD4, PDGFB [PMID 14734786].
Found in complexes with one another: DRD4, POMC [PMID 14734786].
Found in complexes with one another: DRD4, PPY [PMID 14734786].
Found in complexes with one another: DRD4, PRL [PMID 14734786].
Found in complexes with one another: DRD4, PRLH [PMID 14734786].
Found in complexes with one another: DRD4, PYY [PMID 14734786].
Found in complexes with one another: DRD4, SCT [PMID 14734786].
Found in complexes with one another: DRD4, SHH [PMID 14734786].
Found in complexes with one another: DRD4, SST [PMID 14734786].
Found in complexes with one another: DRD4, TAC1 [PMID 14734786].
Found in complexes with one another: DRD4, TAC3 [PMID 14734786].
Found in complexes with one another: DRD4, TGFA [PMID 14734786].
Found in complexes with one another: DRD4, TGFB1 [PMID 14734786].
Found in complexes with one another: DRD4, TGFB2 [PMID 14734786].
Found in complexes with one another: DRD4, TGFB3 [PMID 14734786].
Found in complexes with one another: DRD4, THPO [PMID 14734786].
Found in complexes with one another: DRD4, TNF [PMID 14734786].
Found in complexes with one another: DRD4, TNFSF10 [PMID 14734786].
Found in complexes with one another: DRD4, TRH [PMID 14734786].
Found in complexes with one another: DRD4, TSHB [PMID 14734786].
Found in complexes with one another: DRD4, TXLNA [PMID 14734786].
Found in complexes with one another: DRD4, VEGFA [PMID 14734786].
Found in complexes with one another: DRD4, VEGFB [PMID 14734786].
Found in complexes with one another: DRD4, VEGFC [PMID 14734786].
Found in complexes with one another: DRD4, VEGFD [PMID 14734786].
Found in complexes with one another: DRD4, VIP [PMID 14734786].
Found in complexes with one another: DRD4, WNT1 [PMID 14734786].
Found in complexes with one another: DRD4, WNT10A [PMID 14734786].
Found in complexes with one another: DRD4, WNT10B [PMID 14734786].
Found in complexes with one another: DRD4, WNT11 [PMID 14734786].
Found in complexes with one another: DRD4, WNT16 [PMID 14734786].
Found in complexes with one another: DRD4, WNT2 [PMID 14734786].
Found in complexes with one another: DRD4, WNT2B [PMID 14734786].
Found in complexes with one another: DRD4, WNT3 [PMID 14734786].
Found in complexes with one another: DRD4, WNT3A [PMID 14734786].
Found in complexes with one another: DRD4, WNT4 [PMID 14734786].
Found in complexes with one another: DRD4, WNT5A [PMID 14734786].
Found in complexes with one another: DRD4, WNT5B [PMID 14734786].
Found in complexes with one another: DRD4, WNT6 [PMID 14734786].
Found in complexes with one another: DRD4, WNT7A [PMID 14734786].
Found in complexes with one another: DRD4, WNT7B [PMID 14734786].
Found in complexes with one another: DRD4, WNT8A [PMID 14734786].
Found in complexes with one another: DRD4, WNT8B [PMID 14734786].
Found in complexes with one another: DRD4, WNT9A [PMID 14734786].
Found in complexes with one another: DRD4, WNT9B [PMID 14734786].
Found in complexes with one another: DRD5, GNAS, GNB3, GNGT2 [PMID 14734786].
Found in complexes with one another: DRD5, GNB5 [PMID 14734786].
Found in complexes with one another: AGT, DRD5 [PMID 14734786].
Found in complexes with one another: AREG, DRD5 [PMID 14734786].
Found in complexes with one another: AVP, DRD5 [PMID 14734786].
Found in complexes with one another: BDNF, DRD5 [PMID 14734786].
Found in complexes with one another: BMP10, DRD5 [PMID 14734786].
Found in complexes with one another: BMP15, DRD5 [PMID 14734786].
Found in complexes with one another: BMP2, DRD5 [PMID 14734786].
Found in complexes with one another: BMP3, DRD5 [PMID 14734786].
Found in complexes with one another: BMP4, DRD5 [PMID 14734786].
Found in complexes with one another: BMP5, DRD5 [PMID 14734786].
Found in complexes with one another: BMP6, DRD5 [PMID 14734786].
Found in complexes with one another: BMP7, DRD5 [PMID 14734786].
Found in complexes with one another: BMP8B, DRD5 [PMID 14734786].
Found in complexes with one another: BTC, DRD5 [PMID 14734786].
Found in complexes with one another: CALCA, DRD5 [PMID 14734786].
Found in complexes with one another: CALCB, DRD5 [PMID 14734786].
Found in complexes with one another: CCK, DRD5 [PMID 14734786].
Found in complexes with one another: CD40LG, DRD5 [PMID 14734786].
Found in complexes with one another: CD80, DRD5 [PMID 14734786].
Found in complexes with one another: CD86, DRD5 [PMID 14734786].
Found in complexes with one another: CGA, DRD5 [PMID 14734786].
Found in complexes with one another: CRH, DRD5 [PMID 14734786].
Found in complexes with one another: CSF2, DRD5 [PMID 14734786].
Found in complexes with one another: CSF3, DRD5 [PMID 14734786].
Found in complexes with one another: CXCL8, DRD5 [PMID 14734786].
Found in complexes with one another: DBI, DRD5 [PMID 14734786].
Found in complexes with one another: DHH, DRD5 [PMID 14734786].
Found in complexes with one another: DLL1, DRD5 [PMID 14734786].
Found in complexes with one another: DLL3, DRD5 [PMID 14734786].
Found in complexes with one another: DLL4, DRD5 [PMID 14734786].
Found in complexes with one another: DRD5, EDN1 [PMID 14734786].
Found in complexes with one another: DRD5, EDN2 [PMID 14734786].
Found in complexes with one another: DRD5, EDN3 [PMID 14734786].
Found in complexes with one another: DRD5, EGF [PMID 14734786].
Found in complexes with one another: DRD5, EPO [PMID 14734786].
Found in complexes with one another: DRD5, EREG [PMID 14734786].
Found in complexes with one another: DRD5, FASLG [PMID 14734786].
Found in complexes with one another: DRD5, FGF1 [PMID 14734786].
Found in complexes with one another: DRD5, FGF10 [PMID 14734786].
Found in complexes with one another: DRD5, FGF11 [PMID 14734786].
Found in complexes with one another: DRD5, FGF13 [PMID 14734786].
Found in complexes with one another: DRD5, FGF14 [PMID 14734786].
Found in complexes with one another: DRD5, FGF16 [PMID 14734786].
Found in complexes with one another: DRD5, FGF17 [PMID 14734786].
Found in complexes with one another: DRD5, FGF18 [PMID 14734786].
Found in complexes with one another: DRD5, FGF19 [PMID 14734786].
Found in complexes with one another: DRD5, FGF2 [PMID 14734786].
Found in complexes with one another: DRD5, FGF20 [PMID 14734786].
Found in complexes with one another: DRD5, FGF21 [PMID 14734786].
Found in complexes with one another: DRD5, FGF22 [PMID 14734786].
Found in complexes with one another: DRD5, FGF23 [PMID 14734786].
Found in complexes with one another: DRD5, FGF3 [PMID 14734786].
Found in complexes with one another: DRD5, FGF4 [PMID 14734786].
Found in complexes with one another: DRD5, FGF5 [PMID 14734786].
Found in complexes with one another: DRD5, FGF6 [PMID 14734786].
Found in complexes with one another: DRD5, FGF7 [PMID 14734786].
Found in complexes with one another: DRD5, FGF8 [PMID 14734786].
Found in complexes with one another: DRD5, FGF9 [PMID 14734786].
Found in complexes with one another: DRD5, FSHB [PMID 14734786].
Found in complexes with one another: DRD5, GAL [PMID 14734786].
Found in complexes with one another: DRD5, GAST [PMID 14734786].
Found in complexes with one another: DRD5, GCG [PMID 14734786].
Found in complexes with one another: DRD5, GDF10 [PMID 14734786].
Found in complexes with one another: DRD5, GDF11 [PMID 14734786].
Found in complexes with one another: DRD5, GDF2 [PMID 14734786].
Found in complexes with one another: DRD5, GDF3 [PMID 14734786].
Found in complexes with one another: DRD5, GDF5 [PMID 14734786].
Found in complexes with one another: DRD5, GDF6 [PMID 14734786].
Found in complexes with one another: DRD5, GDF7 [PMID 14734786].
Found in complexes with one another: DRD5, GDF9 [PMID 14734786].
Found in complexes with one another: DRD5, GDNF [PMID 14734786].
Found in complexes with one another: DRD5, GH1 [PMID 14734786].
Found in complexes with one another: DRD5, GHRH [PMID 14734786].
Found in complexes with one another: DRD5, GIP [PMID 14734786].
Found in complexes with one another: DRD5, GNRH1 [PMID 14734786].
Found in complexes with one another: DRD5, GRP [PMID 14734786].
Found in complexes with one another: DRD5, HBEGF [PMID 14734786].
Found in complexes with one another: DRD5, HGF [PMID 14734786].
Found in complexes with one another: DRD5, IFNA1 [PMID 14734786].
Found in complexes with one another: DRD5, IFNA10 [PMID 14734786].
Found in complexes with one another: DRD5, IFNA13 [PMID 14734786].
Found in complexes with one another: DRD5, IFNA14 [PMID 14734786].
Found in complexes with one another: DRD5, IFNA16 [PMID 14734786].
Found in complexes with one another: DRD5, IFNA17 [PMID 14734786].
Found in complexes with one another: DRD5, IFNA2 [PMID 14734786].
Found in complexes with one another: DRD5, IFNA21 [PMID 14734786].
Found in complexes with one another: DRD5, IFNA4 [PMID 14734786].
Found in complexes with one another: DRD5, IFNA5 [PMID 14734786].
Found in complexes with one another: DRD5, IFNA6 [PMID 14734786].
Found in complexes with one another: DRD5, IFNA7 [PMID 14734786].
Found in complexes with one another: DRD5, IFNA8 [PMID 14734786].
Found in complexes with one another: DRD5, IFNB1 [PMID 14734786].
Found in complexes with one another: DRD5, IFNG [PMID 14734786].
Found in complexes with one another: DRD5, IFNW1 [PMID 14734786].
Found in complexes with one another: DRD5, IGF1 [PMID 14734786].
Found in complexes with one another: DRD5, IGF2 [PMID 14734786].
Found in complexes with one another: DRD5, IHH [PMID 14734786].
Found in complexes with one another: DRD5, IL10 [PMID 14734786].
Found in complexes with one another: DRD5, IL11 [PMID 14734786].
Found in complexes with one another: DRD5, IL12A [PMID 14734786].
Found in complexes with one another: DRD5, IL12B [PMID 14734786].
Found in complexes with one another: DRD5, IL13 [PMID 14734786].
Found in complexes with one another: DRD5, IL15 [PMID 14734786].
Found in complexes with one another: DRD5, IL16 [PMID 14734786].
Found in complexes with one another: DRD5, IL17A [PMID 14734786].
Found in complexes with one another: DRD5, IL18 [PMID 14734786].
Found in complexes with one another: DRD5, IL1A [PMID 14734786].
Found in complexes with one another: DRD5, IL1B [PMID 14734786].
Found in complexes with one another: DRD5, IL3 [PMID 14734786].
Found in complexes with one another: DRD5, IL4 [PMID 14734786].
Found in complexes with one another: DRD5, IL5 [PMID 14734786].
Found in complexes with one another: DRD5, IL6 [PMID 14734786].
Found in complexes with one another: DRD5, IL7 [PMID 14734786].
Found in complexes with one another: DRD5, IL9 [PMID 14734786].
Found in complexes with one another: DRD5, INHA [PMID 14734786].
Found in complexes with one another: DRD5, INHBA [PMID 14734786].
Found in complexes with one another: DRD5, INHBB [PMID 14734786].
Found in complexes with one another: DRD5, INHBC [PMID 14734786].
Found in complexes with one another: DRD5, INHBE [PMID 14734786].
Found in complexes with one another: DRD5, INS [PMID 14734786].
Found in complexes with one another: DRD5, JAG1 [PMID 14734786].
Found in complexes with one another: DRD5, JAG2 [PMID 14734786].
Found in complexes with one another: DRD5, KITLG [PMID 14734786].
Found in complexes with one another: DRD5, KNG1 [PMID 14734786].
Found in complexes with one another: DRD5, LEP [PMID 14734786].
Found in complexes with one another: DRD5, LHB [PMID 14734786].
Found in complexes with one another: DRD5, LIF [PMID 14734786].
Found in complexes with one another: DRD5, LTA [PMID 14734786].
Found in complexes with one another: DRD5, MLN [PMID 14734786].
Found in complexes with one another: DRD5, MSTN [PMID 14734786].
Found in complexes with one another: DRD5, NDP [PMID 14734786].
Found in complexes with one another: DRD5, NGF [PMID 14734786].
Found in complexes with one another: DRD5, NODAL [PMID 14734786].
Found in complexes with one another: DRD5, NPPA [PMID 14734786].
Found in complexes with one another: DRD5, NPY [PMID 14734786].
Found in complexes with one another: DRD5, NRG1 [PMID 14734786].
Found in complexes with one another: DRD5, NRG2 [PMID 14734786].
Found in complexes with one another: DRD5, NRG3 [PMID 14734786].
Found in complexes with one another: DRD5, NRG4 [PMID 14734786].
Found in complexes with one another: DRD5, NTF3 [PMID 14734786].
Found in complexes with one another: DRD5, NTF4 [PMID 14734786].
Found in complexes with one another: DRD5, OXT [PMID 14734786].
Found in complexes with one another: DRD5, PDGFA [PMID 14734786].
Found in complexes with one another: DRD5, PDGFB [PMID 14734786].
Found in complexes with one another: DRD5, POMC [PMID 14734786].
Found in complexes with one another: DRD5, PPY [PMID 14734786].
Found in complexes with one another: DRD5, PRL [PMID 14734786].